brassinosteroid biosynthesis III

Organism: Arabidopsis thaliana
Source: AraCyc PMN 17

Identifier: PWY-2602
Pathway class: Brassinosteroid Biosynthesis
Linked pathways: (5α)-campestan-3-one -> brassinolide biosynthesis I
References: PMID 10398719, 15286289, 10550629, 2243100, 13276386

Summary:
The conversion of campesterol to campest-4-en-3-one is thought to be a two-step process in Arabidopsis occuring via the formation of campest-4-en-3β-ol [PMID 10398719]. Enzymes that catalyze the conversion from 3β-hydroxy-Δ5-6-steroid to 3-oxo-Δ4-5 isomerase have been reported in bacteria and mammals. In bacteria the conversion requires two separate enzymes [PMID 13276386] whereas in mammals both enzymatic activities seems to reside in one single protein [PMID 2243100]. Although the two-step conversion is generally thought to occur through a primary oxidation step followed by the rearrangement of the double bond, the opposite succession of event has not been dismissed.

Reaction steps:
1. campesterol => campest-4-en-3β-ol (EC 5.3.3.1; RXN-709)
   enzyme: Δ5-3-ketosteroid isomerase, gene not recorded
   enzyme: Δ5-Δ4-isomerase, gene not recorded; evidence: PMID 10398719, 10550629. Note: Enzymes that catalyze the conversion from 3β-hydroxyl-Δ5,6-steroids to 3-oxo-Δ4,5-steroids have been reported in bacteria and mammals. In bacteria, 3β-hydroxysteroid dehydrogenase and Δ5,6-Δ4,5-isomerase exist as two separate proteins. In mammals, however, both enzymatic activities appear to reside within a single Δ5-3βHSD protein (3β-hydroxysteroid dehydrogenase/Δ5-Δ4-isomerase) [PMID 2243100, 1944309, 2050270]. In plants, campest-4-en-3β-ol has been identified as a metabolite of campesterol in det2 mutant plants as well as detected as an endogenous sterol in Arabidopsis and C.roseus [PMID 10398719]. Moreover the same study showed that campest-4-en-3β-ol was readily converted into campest-4-en-3-one. This suggests that, in plants, the conversion of campesterol into campest-4-en-3-one occurs via a first step of isomerization of Δ5,6 to Δ4,5 (Δ5,6-Δ4,5-isomerase) followed by the dehydrogenation of the 3β-hydroxy-Δ5,6 intermediate (3β-hydroxysteroid dehydrogenase). Important note: it has also been postulated that in plants this conversion may also be catalyzed by a single Δ5-3βHSD as is the case in mammals. Several proteins homologous to the mammalian Δ5-3βHSD have been identified in plants [PMID 10550629]. A Δ5-3βHSD from Digitalis lanata was shown to have 3β-hydroxysteroid dehydrogenase activity (studied from the conversion of pregnenolone into isoprogesterone) but maybe lacking the isomerase activity [PMID 10550629]. At the time of this review this enzyme has not been purified.
2. campest-4-en-3β-ol + NAD+ => campest-4-en-3-one + NADH + H+ (EC 1.1.1.357; RXN-710)
   enzyme: 3β-hydroxylsteroid dehydrogenase, gene not recorded; evidence: PMID 15286289
   enzyme: 3β-hydroxysteroid dehydrogenase, gene not recorded; evidence: PMID 10398719, 10550629. Note: Enzymes that catalyze the conversion from 3β-hydroxyl-Δ5,6-steroids to 3-oxo-Δ4,5-steroids have been reported in bacteria and mammals. In bacteria, 3β-hydroxysteroid dehydrogenase and Δ5,6-Δ4,5-isomerase exist as two separate proteins. In mammals, however, both enzymatic activities appear to reside within a single Δ5-3βHSD protein (3β-hydroxysteroid dehydrogenase/Δ5-Δ4-isomerase) [PMID 2243100, 1944309, 2050270]. In plants, campest-4-en-3β-ol has been identified as a metabolite of campesterol in det2 mutant plants as well as detected as an endogenous sterol in Arabidopsis and C.roseus [PMID 10398719]. Moreover the same study showed that campest-4-en-3β-ol was readily converted into campest-4-en-3-one. This suggests that, in plants, the conversion of campesterol into campest-4-en-3-one occurs via a first step of isomerization of Δ5,6 to Δ4,5 (Δ5,6-Δ4,5-isomerase) followed by the dehydrogenation of the 3β-hydroxy-Δ5,6 intermediate (3β-hydroxysteroid dehydrogenase). Important note: it has also been postulated that in plants this conversion may also be catalyzed by a single Δ5-3βHSD as is the case in mammals. Several proteins homologous to the mammalian Δ5-3βHSD have been identified in plants [PMID 10550629]. A Δ5-3βHSD from Digitalis lanata was shown to have 3β-hydroxysteroid dehydrogenase activity (studied from the conversion of pregnenolone into isoprogesterone) but maybe lacking the isomerase activity [PMID 10550629]. At the time of this review no enzyme catalyzing this reaction has been purified.
3. campesterol + NAD+ => campest-5-en-3-one + NADH (EC 1.1.1.145; RXN-4262)
   enzyme: 3β-hydroxylsteroid dehydrogenase, gene not recorded; evidence: PMID 15286289
4. campest-5-en-3-one => campest-4-en-3-one (EC 5.3.3.1; RXN-4263)
   no enzyme is linked to this step in the database
5. campesterol + NAD(P)+ => campest-4-en-3-one + NAD(P)H (EC 1.1.1.51; RXN-4264)
   enzyme: 3β-hydroxylsteroid dehydrogenase/Δ5-4-isomerase, gene not recorded
6. H+ + campest-4-en-3-one + NADPH => (5α)-campestan-3-one + NADP+ (EC 1.3.1.22; RXN-711)
   enzyme: campest-4-en-3-one,NADPH:steroid 5α-reductase, encoded by DET2 (AT2G38050); evidence: PMID 12324600, 10398719. Note: The DET2 [PMID 12324600] enzyme plays a role in brassinosteroid biosynthesis [PMID 10398719].
   enzyme: (24R)-24-methylcholest-4-en-3-one 5α-reductase, encoded by DET2 (AT2G38050); evidence: PMID 12324600, 10398719. Note: The DET2 [PMID 12324600] enzyme plays a role in brassinosteroid biosynthesis [PMID 10398719].
   follows step 2, 4

Genes (1): DET2
